Metabolism in the Development of Personalized Therapies in Acute Myeloid Leukemia
The Role of Metabolism in the Development of Personalized Therapies in Acute Myeloid Leukemia. Vilma Dembitz, et al. Front Oncol. 2021;11:665291. PMC8170311, F1

Metabolic pathways potentially associated with resistance to currently used pharmacological agents or specific genetic signatures. Chemotherapeutics or targeted therapy drugs currently in use for AML (in green) are presented next to the cytosolic (in blue) or mitochondrial (in red) metabolic pathway whose activity has been reported to be modulated upon treatment with respective compound or which has been associated with drug resistance. Genetic markers associated to changes in certain metabolic pathways are given in yellow.

Automatic matches of the figure's words to Homo sapiens gene names (unchecked): CD36, FLT3, NPM1, SLC1A5, EZH2, SLC7A5
